Possible Homo sapiens genes, matched automatically to the figure's text: ALDH2, PDC, DLAT, ADH6, ADHFE1, ADH4, ADH5, ADH1A, ADH7, ADH1C, ADH1B, PDHA1, DLD, PDHX, PDHB, PDHA2

Caption: Aerobic and anaerobic metabolic pathways of rice. In the aerobic pathway, pyruvate, which is produced by pathways such as glycolysis, is converted to acetyl-coenzyme A (CoA) by pyruvate dehydrogenase (PDH) and is used for the trichloroacetic acid (TCA) cycle and the electron transfer chain in mitochondria. In the anaerobic pathway, pyruvate is converted to acetaldehyde by PDC. At the same time, acetaldehyde is converted to ethanol by ADH and to acetate by aldehyde dehydrogenase (ALDH).
Paper: Expression of a Gene Encoding Mitochondrial  Aldehyde Dehydrogenase in Rice Increases under Submerged Conditions. Mikio Nakazono, et al. Plant Physiol. 2000 Oct;124(2):587-598. PMC59165, Figure 1
Pathway figure: Aerobic and anaerobic metabolic pathways of rice
